DNMT3B (Homo sapiens): relations recorded in HumanCyc
The pairs below are inferred automatically from reactions and complexes. Any citations are for those, not for the pair itself.

DNMT3B catalyses a step that follows the step catalysed by ALKBH1; ALKBH3; ALKBH4; ALKBH5; ALKBH7; MAT1A [PMID 9175157]; MAT2A [PMID 9175157]; MAT2B [PMID 9175157].
DNMT3B catalyses a step that precedes the step catalysed by AHCY [PMID 18769049]; AHCYL1; AHCYL2; TET1 [PMID 20639862].
DNMT3B controls consumption of S-adenosyl-L-methionine zwitterion [PMID 12154403, 16357870, 17083569, 17355984, 18223688, 18346456 and 9 more].
DNMT3B controls production of S-adenosyl-L-homocysteine zwitterion [PMID 12154403, 16357870, 17083569, 17355984, 18223688, 18346456 and 9 more].